# CDK2
Organism: Homo sapiens
Modification: 
Protein name: Cyclin-dependent kinase 2

Substrates and sites (the sources may list a subunit or partner of the modifying enzyme):
- WEE1: Ser123 [SIGNOR; PMID 16085715]